# I-Urobilinogen + 4 H+ <=> L-Urobilinogen
KEGG reaction R06257

[Equation]
I-Urobilinogen + 4 H+ <=> L-Urobilinogen

[Compounds]
  H+ (C00080, H)
  L-Urobilinogen (C05789, C33H48N4O6)
  I-Urobilinogen (C05790, C33H44N4O6)

[Substrate-product pairs]
  L-Urobilinogen / I-Urobilinogen (RC01982)

[Pathways]
  Porphyrin metabolism (map00860)
